MNXR194241: reaction in the MetaNetX namespace

Reaction: L-alanine (MNXM1105732) + acetophenone (MNXM1719) = pyruvate (MNXM23) + (S)-1-phenylethylamine (MNXM30494)
Mass and charge balanced.
Compounds:
- L-alanine (MNXM1105732; chebi:57972), C3H7NO2, charge 0, SMILES C[C@H]([NH3+])C(=O)[O-]
- acetophenone (MNXM1719; chebi:27632), C8H8O, charge 0, SMILES CC(=O)C1=CC=CC=C1
- pyruvate (MNXM23; chebi:15361), C3H3O3, charge -1, SMILES CC(=O)C(=O)[O-]
- (S)-1-phenylethylamine (MNXM30494; chebi:141108), C8H12N, charge 1, SMILES C[C@H]([NH3+])C1=CC=CC=C1

The same reaction in each source database:
- Rhea 64280: (S)-1-phenylethylamine + pyruvate = acetophenone + L-alanine
